Pathway figure: Novel insight into the functions of N6-methyladenosine modified lncRNAs in cancers (Review)
Paper: Novel insight into the functions of N6-methyladenosine modified lncRNAs in cancers (Review). Yingjie He, et al. Int J Oncol. 2022 Dec;61(6):152. PMC9641156, F3
Possible Homo sapiens genes, matched automatically to the figure's text: YTHDF1, GC, NDUFA13, METTL3, PC
Possible Mus musculus genes, matched automatically to the figure's text: Ythdf1, Gc, Mettl3, pc, Os

Caption: M6A-modified lncRNAs in different cancer types. In glioma, m6A-modified MALAT1 activated the NF-κB pathway, leading to IDH-wildtype glioma cell proliferation and migration. In HNSCC, METTL3 and METTL14-mediated methylation increased LNCAROD stability, contributing to HNSCC cell proliferation and mobility. In TC, m6A-modified HAGLR may be recognized by IGF2BP2, inhibiting TC cell apoptosis and cell cycle arrest. In BRCA, METTL14 methylated LNC942, leading to BRCA epithelial to mesenchymal transition (EMT) and chemoresistance; METTL3-mediated m6A modification increased LINC00958 stability, finally leading to therapy resistance; METTL3 modified MALAT1, facilitating BRCA cell stemness. In OS, ALKBH5 demethylated PVT1 and decreased YTHDF2 recognition of the m6A mark on PVT1, contributing to OS growth. In CRC, m6A-modified GAS5 may be recognized and degraded by YTHDF3, contributing to CRC growth; METTL3-modified RP11 may be recognized by HNRNPA2B1, promoting CRC metastasis; ALKBH5-induced demethylation increased NEAT1 expression, correlating with poor prognosis of CRC. METTL14-modified XIST may be recognized and degraded by YTHDF2, inhibiting CRC invasion. In PC, ALKBH5-mediated demethylation upregulated KCNK15-AS1 expression, resulting in EMT of PC; m6A-modified DANCR may be recognized and stabilized by IGF2BP2, leading to PC stemness-like properties. In gynaecological cancers, m6A-modified FENDRR may be recognized and degraded by YTHDF2, resulting in endometrioid endometrial carcinoma cell proliferation; m6A modification increased RHPN1-AS1 stability, contributing to epithelial ovarian cancer growth; METTL3 methylates ZFAS1, thus enhancing cervical cancer metastasis; m6A-modified KCNMB2-AS1 may be recognized and stabilized by IGF2BP3, promoting cervical cancer growth. In haematological malignancies, m6A-modified MALAT1 promoted chimeric mRNA exportation, contributing to myeloid progenitor cell differentiation in malignant haematopoiesis; METTL3 elevated NEAT1 stability, finally releasing chronic myelocytic leukaemia cells from cell cycle arrest; decreased m6A methylation of TRERNA1 regulated by ALKBH5 was indicated to regulate diffuse large B-cell lymphoma cell proliferation. In PCa, VIRMA is associated with CCAT1 and CCAT2, indicating poor prognosis of PCa. In KC, IGF2BP2 recognized MTC-mediated m6A modification on DUXAP9 and stabilized it, ultimately triggering EMT of clear cell renal cell carcinoma. In HCC, METTL3 mediated LINC00958 upregulation, promoting HCC lipogenesis and development; METTL3 induced decay of MEG3, resulting in HCC growth; m6A-modified lncAY may be recognized and degraded by YTHDF2, ultimately suppressing HCC cell proliferation and migration; m6A modification increased NIFK-AS1 expression, mediating HCC metastasis and therapeutic resistance. In EC, ALKBH5 removed m6A marks of LINC00278, finally inhibiting esophageal squamous cell carcinoma cell apoptosis. In GC, ALKBH5 demethylated NEAT1, affecting GC invasion and metastasis; METTL3 methylated LINC00470 may be recognized by YTHDF2, ultimately promoting GC growth; KIAA1429 repressed the decay of LINC00958, finally regulating GC metabolism reprogramming; METTL14 mediated LINC01320 upregulation, contributing to an aggressive phenotype of GC. In LC, METTL3-modified MALAT1 may be recognized by YTHDF3, resulting in poor prognosis of NSCLC; m6A modification upregulated FEZF1-AS1 expression, leading to NSCLC cell proliferation and invasion; METTL3 elevated LCAT3 stability, contributing to LUAD oncogenesis; ALKBH5 upregulated RMRP expression, inhibiting LUAD cell apoptosis. In NPC, METTL3-mediated modification elevated FAM225A stability, ultimately promoting metastasis of NPC. m6A, N6-methyladenosine; METTL3, methyltransferase-like 3; MTC, m6A methyltransferase complex; VIRMA, vir-like m6A methyltransferase associated; ALKBH5, AlkB homologue 5; YTHD, YT521-B homology domain; HNRNP, heterogeneous nuclear ribonucleoprotein; IGF2BP, insulin-like growth factor 2 mRNA binding protein; HNSCC, head and neck squamous cell carcinoma; TC, thyroid cancer; BRCA, breast cancer; OS, osteosarcoma; CRC, colorectal cancer; PC, pancreatic cancer; PCa, prostate cancer; KC, kidney cancer; HCC, hepatocellular carcinoma; EC, esophageal cancer; GC, gastric cancer; LC, lung cancer; NSCLC, non-small cell lung cancer; LUAD, lung adenocarcinoma; NPC, nasopharyngeal carcinoma.
